Pathway: coenzyme A biosynthesis
Organism: Metallosphaera sedula (strain ATCC 51363 / DSM 5348 / JCM 9185 / NBRC 15509 / TH2)

Class: Cofactor biosynthesis

Member: GTP-dependent dephospho-CoA kinase, gene Msed_2239, UniProt A4YIX5, EC 2.7.1.237
  3'-dephospho-CoA + GTP = GDP + CoA + H(+) [RHEA:61156]
  Evidence for the pathway: by sequence model
Member: 3-methyl-2-oxobutanoate hydroxymethyltransferase, gene panB (Msed_0615), UniProt A4YED8, EC 2.1.2.11
  (6R)-5,10-methylene-5,6,7,8-tetrahydrofolate + 3-methyl-2-oxobutanoate + H2O = 2-dehydropantoate + (6S)-5,6,7,8-tetrahydrofolate [RHEA:11824]
  Cofactors: Mg(2+)
  Location: Cytoplasm
  Function: Catalyzes the reversible reaction in which hydroxymethyl group from 5,10-methylenetetrahydrofolate is transferred onto alpha-ketoisovalerate to form ketopantoate.
  Evidence for the pathway: by sequence model
